MNXR166933: reaction in the MetaNetX namespace

Reaction: menaquinol-7 + fumarate = menaquinone-7 + succinate
Mass and charge balanced.

The same reaction in each source database:
- Rhea 33863: menaquinone-7 + succinate = menaquinol-7 + fumarate
